SSU72 (SSU72 homolog, RNA polymerase II CTD phosphatase)
Homo sapiens, PhosphoSitePlus regulatory sites

Protein type: EC 3.1.3.16; PHOSPHATASE; Phosphatase
UniProt: Q9NP77

Modified sites with a known effect (1):
- S19 phosphorylation: CSSNQNRsMEAHNIL | domain Ssu72 | function: protein degradation; ubiquitination; enzymatic activity, inhibited; protein conformation | process: cell cycle regulation; chromatin organization, altered | note: Regulation of sister chromatid arm cohesion during early mitosis | PMID 24149858
